dextrallorphan
Rattus norvegicus, Comparative Toxicogenomics Database, MeSH C044130

Dextrallorphan binds to protein:
- Oprd1, Oprk1, Oprm1 (PMID 7562497)

Interactions in context:
- [dextrallorphan binds to OPRD1 protein] which results in decreased uptake of Norepinephrine (PMID 7562497)
- [dextrallorphan binds to OPRD1 protein] which results in decreased uptake of Serotonin (PMID 7562497)
- [dextrallorphan binds to OPRK1 protein] which results in decreased uptake of Norepinephrine (PMID 7562497)
- [dextrallorphan binds to OPRK1 protein] which results in decreased uptake of Serotonin (PMID 7562497)
- [dextrallorphan binds to OPRM1 protein] which results in decreased uptake of Norepinephrine (PMID 7562497)
- [dextrallorphan binds to OPRM1 protein] which results in decreased uptake of Serotonin (PMID 7562497)
